MNXR205477: reaction in the MetaNetX namespace

Reaction: trans-2-heptadecenoyl-CoA (MNXM1101951) + 4 H(+) (MNXM1) + H2O (WATER) = 3-hydroxyheptadecanoyl-CoA (MNXM1554391)
Mass and charge balanced.
Compounds:
- trans-2-heptadecenoyl-CoA (MNXM1101951; chebi:77551), C38H62N7O17P3S, charge -4, SMILES CCCCCCCCCCCCCC/C=C/C(=O)SCCNC(=O)CCNC(=O)[C@H](O)C(C)(C)COP(=O)([O-])OP(=O)([O-])OC[C@H]1O[C@@H](N2C=NC3=C2N=CN=C3N)[C@H](O)[C@@H]1OP(=O)([O-])[O-]
- H(+) (MNXM1; mnx:PROTON), H, charge 1, SMILES [H+]
- H2O (WATER; mnx:WATER), H2O, charge 0, SMILES [H]O[H]
- 3-hydroxyheptadecanoyl-CoA (MNXM1554391; hmdb:HMDB0301295), C38H68N7O18P3S, charge 0, SMILES CCCCCCCCCCCCCCC(O)CC(=O)SCCNC(=O)CCNC(=O)C(O)C(C)(C)COP(=O)(O)OP(=O)(O)OCC1OC(N2C=NC3=C(N)N=CN=C32)C(O)C1OP(=O)(O)O

The same reaction in each source database:
- VMH HMR_3179: Water + (2E)-Heptadecenoyl Coenzyme A => 3-Hydroxyheptadecanoyl Coenzyme A
